A compound

Properties:
  Formula: H4N2(CH2)n

This compound is Primary diamine.
KEGG compound C02311

Cross-references:
  PubChem: 5365
  ChEBI: 35410
